MNXR199895: acyl-[acyl-carrier-protein]--UDP-N-acetylglucosamine O-acyltransferase

Reaction: UDP-N-acetyl-alpha-D-glucosamine + a (3R)-3-hydroxydodecanoyl-[acp] = UDP-3-O-[(3R)-3-hydroxydodecanoyl]-N-acetyl-alpha-D-glucosamine + a soluble [acyl-carrier protein]
Mass and charge balanced.
EC numbers: 2.3.1.129 (acyl-[acyl-carrier-protein]--UDP-N-acetylglucosamine O-acyltransferase)

The same reaction in each source database:
- MetaCyc RXN-23223: UDP-N-acetyl-alpha-D-glucosamine + a (3R)-3-hydroxydodecanoyl-[acp] => UDP-3-O-[(3R)-3-hydroxydodecanoyl]-N-acetyl-alpha-D-glucosamine + a soluble [acyl-carrier protein]
